Hydrogen sulfide biosynthesis in Rhodococcus erythropolis (strain PR4 / NBRC 100887)

Class: Sulfur metabolism

Sub-pathway: sulfite from sulfate
Member: Adenosine 5'-phosphosulfate reductase, gene cysH (RER_37470), UniProt C1A1H0, EC 1.8.4.10
  [thioredoxin]-disulfide + sulfite + AMP + 2 H(+) = adenosine 5'-phosphosulfate + [thioredoxin]-dithiol [RHEA:21976]
  Cofactors: [4Fe-4S] cluster
  Location: Cytoplasm
  Function: Catalyzes the formation of sulfite from adenosine 5'-phosphosulfate (APS) using thioredoxin as an electron donor.
  Evidence for the pathway: by sequence model
